ZBTB8A (Homo sapiens): relations recorded in Comparative Toxicogenomics Database
Pathway Commons computed the links between genes from records about chemicals. Many just mean that two genes share a chemical or a treatment in the cited papers.

ZBTB8A is affected by 4,4'-sulfonyldiphenol [PMID 31601247]; Arsenic [PMID 21291286, 25304211]; CGP 52608 [PMID 28238834]; aflatoxin B1 [PMID 30157460]; all-trans-retinoic acid [PMID 33167477]; aristolochic acid A [PMID 33212167]; crocidolite asbestos [PMID 29523930]; cyclosporin A [PMID 20106945, 21632981, 25562108]; ethyl methanesulfonate [PMID 23649840]; formaldehyde [PMID 23649840]; fulvestrant [PMID 31601247]; methyl methanesulfonate [PMID 23649840]; perfluorooctanoic acid [PMID 36326898]; quinolin-8-ol [PMID 21632981]; sodium arsenite [PMID 34032870]; urethane [PMID 28818685]; valproic acid [PMID 23179753, 25979313, 27188386, 28001369, 29154799].
ZBTB8A is in a complex with RORA.